arthrofactin A biosynthetic gene cluster from Pseudomonas sp. MIS38 (MIBiG BGC0000305)

Organism: Pseudomonas sp. MIS38 (NCBI taxon 91465)
Biosynthetic class: NRPS, Type I (release by macrolactonization)
Locus: AB107223.1. Evidence linking the locus to the compound: Knock-out studies; Enzymatic assays
Annotation: completeness complete, quality questionable.

Compounds
arthrofactin A: C64H111N11O20, 1353.8007 Da; SMILES CCCCCCC[C@H](O)CC(N[C@@H](C(N[C@@H](C(N[C@H]([C@H](OC([C@@H](NC([C@@H](NC([C@@H](NC([C@@H](CO)NC(C(CC(C)C)N1)=O)=O)[C@@H](C)CC)=O)[C@@H](C)CC)=O)CC(O)=O)=O)C)C(N[C@@H](C(N[C@H](CC(C)C)C(N[C@H](CO)C1=O)=O)=O)CC(C)C)=O)=O)CC(O)=O)=O)CC(C)C)=O; bioactivity: surfactant

Genes, in cluster order
BAC67533.1 (264 aa, - strand): putative DNA binding protein
arfA (BAC67534.2; 2137 aa, + strand): arthrofactin synthetase A. role: scaffold biosynthesis; domain order Condensation_Starter - AMP-binding - PCP - Condensation_Dual - AMP-binding - PCP
arfB (BAC67535.1; 4338 aa, + strand): arthrofactin synthetase B. role: scaffold biosynthesis (shown by knock-out); domain order Condensation_Dual - AMP-binding - PCP - Condensation_Dual - AMP-binding - PCP - Condensation_Dual - AMP-binding - PCP - Condensation_Dual - AMP-binding - PCP
arfC (BAC67536.1; 5924 aa, + strand): arthrofactin synthetase C. role: scaffold biosynthesis; domain order Condensation_Dual - AMP-binding - PCP - Condensation_LCL - AMP-binding - PCP - Condensation_Dual - AMP-binding - PCP - Condensation_LCL - AMP-binding - PCP - Condensation_LCL - AMP-binding - PCP - Thioesterase - Thioesterase
BAC67537.1 (362 aa, + strand): putative periplasmic protein. predicted role: transport
BAC67538.1 (40 aa, + strand): putative ABC transporter protein

Assembly line
Module 1 on arfA (NRPS type1): condensation (Starter) - adenylation selecting leucine [Structure-based inference] - epimerase
Module 2 on arfA (NRPS type1): condensation (Dual) - adenylation selecting aspartic acid [Structure-based inference] - epimerase
Module 3 on arfB (NRPS type1): condensation (Dual) - adenylation selecting threonine [Structure-based inference] - epimerase
Module 4 on arfB (NRPS type1): condensation (Dual) - adenylation selecting leucine [Structure-based inference] - epimerase
Module 5 on arfB (NRPS type1): condensation (Dual) - adenylation selecting leucine [Structure-based inference] - epimerase
Module 6 on arfB (NRPS type1): condensation (Dual) - adenylation selecting serine [Structure-based inference] - epimerase
Module 7 on arfC (NRPS type1): condensation (Dual) - adenylation selecting leucine [Structure-based inference]
Module 8 on arfC (NRPS type1): condensation (LCL) - adenylation selecting serine [Structure-based inference] - epimerase
Module 9 on arfC (NRPS type1): condensation (Dual) - adenylation selecting isoleucine [Structure-based inference]
Module 10 on arfC (NRPS type1): condensation (LCL) - adenylation selecting isoleucine [Structure-based inference]
Module 11 on arfC (NRPS type1): condensation (LCL) - adenylation selecting aspartic acid [Structure-based inference]

References: PMID 23169772, PMID 20460722, PMID 14522057